Histone-lysine N-methyltransferase NSD3 (gene WHSC1L1, UniProt Q9BZ95, HMDBP09023, locus 8p11.2); also called Nuclear SET domain-containing protein 3, Protein whistle, WHSC1-like 1 isoform 9 with methyltransferase activity to lysine, WHSC1-like protein 1, Wolf-Hirschhorn syndrome candidate 1-like protein 1

Organism: Homo sapiens
EC: 2.1.1.370, 2.1.1.371
Location: Nucleus; Chromosome
General function: Involved in histone-lysine N-methyltransferase activity
Specific function: Histone methyltransferase. Preferentially methylates 'Lys-4' and 'Lys-27' of histone H3. H3 'Lys-4' methylation represents a specific tag for epigenetic transcriptional activation, while 'Lys-27' is a mark for transcriptional repression.
Domains: SET (PF00856), PWWP (PF00855)

Reactions
S-Adenosylmethionine + L-lysine-[histone] = S-Adenosylhomocysteine + N(6)-methyl-L-lysine-[histone] (experimental data)
Protein lysine + S-Adenosylmethionine = Protein N6-methyl-L-lysine + S-Adenosylhomocysteine (experimental data; R03875)
S-Adenosylmethionine + Protein N6-methyl-L-lysine = S-Adenosylhomocysteine + Protein N6,N6-dimethyl-L-lysine (experimental data; R04866)
S-Adenosylmethionine + Protein N6,N6-dimethyl-L-lysine = S-Adenosylhomocysteine + Protein N6,N6,N6-trimethyl-L-lysine (experimental data; R04867)

Associated metabolites
S-Adenosylmethionine; S-Adenosylhomocysteine; L-Lysine

Pathways
Lysine degradation (map00310)

Gene Ontology
Biological process: cell growth; transcription, DNA-dependent; regulation of transcription, DNA-dependent; cell differentiation
Cellular component: chromosome; nucleus
Component: organelle; nucleus; intracellular membrane-bounded organelle; membrane-bounded organelle
Function: cation binding; transferase activity, transferring one-carbon groups; metal ion binding; binding; catalytic activity; transition metal ion binding; zinc ion binding; transferase activity; protein binding; ion binding; histone-lysine n-methyltransferase activity; protein-lysine n-methyltransferase activity; protein methyltransferase activity; methyltransferase activity
Molecular function: zinc ion binding; histone-lysine N-methyltransferase activity; metal ion binding

References
PMID 14702039, PMID 15489334, PMID 19608861, PMID 19413330, PMID 11549311, PMID 11374904, PMID 11986249, PMID 15983384, PMID 16682010